Regulation of ACS7 protein turnover
Protein Phosphatases Type 2C Group A Interact with and Regulate the Stability of ACC Synthase 7 in Arabidopsis. Małgorzata Marczak, et al. Cells. 2020 Apr;9(4):978. PMC7227406, F8

Overview of the regulation of ACS7 protein turnover. ACS7 is the only type III ACC synthase in Arabidopsis and is characterized by a unique structure with no regulatory domains, despite the fact that ACS7 protein undergoes proteasomal degradation. Phosphorylation mediated by CDPK and/or MAP kinases results in ACS7 activation and an increase in ethylene biosynthesis. Protein phosphatases type A (ABI1, ABI2 and HAB1) remove the phosphate group from ACS7, which in turn inhibits its activity and promotes ubiquitination mediated by the XBAT32 E3 ubiquitin ligase. After ubiquitination, ACS7 is immediately directed for degradation via the proteasome pathway, and ethylene biosynthesis driven by ACS7 is thus restricted.

Automatic matches of the figure's words to Homo sapiens gene names (unchecked): ACACB, ACACA, ABI1, ABI2, KLK15
